MNXR171664: very-long-chain ceramide synthase

Reaction: a very long-chain fatty acyl-CoA + a sphingoid base = an N-(very-long-chain fatty acyl)-sphingoid base + CoA
Not balanced or not checked.
Compounds:
- a very long-chain fatty acyl-CoA (MNXM1089170; chebi:138261), C22H31N7O17P3S*, charge -4, SMILES [*]C(=O)SCCNC(=O)CCNC(=O)[C@H](O)C(C)(C)COP(=O)([O-])OP(=O)([O-])OC[C@H]1O[C@@H](N2C=NC3=C2N=CN=C3N)[C@H](O)[C@@H]1OP(=O)([O-])[O-]
- a sphingoid base (MNXM1364422; chebi:84410), C3H9NO2*, charge 1, SMILES [*][C@@H](O)[C@@H]([NH3+])CO
- an N-(very-long-chain fatty acyl)-sphingoid base (MNXM1106779; chebi:144712), C4H7NO3*2, charge 0, SMILES [*]C(=O)N[C@@H](CO)[C@@H]([*])O
- CoA (MNXM727276; chebi:57287), C21H32N7O16P3S, charge -4, SMILES CC(C)(COP(=O)([O-])OP(=O)([O-])OC[C@H]1O[C@@H](N2C=NC3=C2N=CN=C3N)[C@H](O)[C@@H]1OP(=O)([O-])[O-])[C@@H](O)C(=O)NCCC(=O)NCCS
EC numbers: 2.3.1.297 (very-long-chain ceramide synthase)

The same reaction in each source database:
- Rhea 61480: a very long-chain fatty acyl-CoA + a sphingoid base = an N-(very-long-chain fatty acyl)-sphingoid base + CoA + H(+)
